Cholesterol biosynthetic pathway (Mevalonate pathway)
Genetic and metabolic characterization of individual differences in liver fat accumulation in Atlantic salmon. Siri S. Horn, et al. Front Genet. 2025;16(NA). PMC11865213, F5

Overview of the cholesterol biosynthetic pathway (Mevalonate pathway). Dotted arrows indicate that multiple enzymatic steps are involved. Red text indicates gene expression positively associated with liver fat. Adapted after Liscum, 2008
